Organism: Homo sapiens
Source: CORUM
Cell line: HeLa cells
Purification: far western blotting
Reference: PMID 9710619

Subunits (8):
- CCNC (cyclin C): Cyclin-C
- CCNH (cyclin H): Cyclin-H
- CDK8 (cyclin dependent kinase 8): Cyclin-dependent kinase 8
- GTF2F1 (general transcription factor IIF subunit 1): General transcription factor IIF subunit 1
- MED21 (mediator complex subunit 21): Mediator of RNA polymerase II transcription subunit 21
- SMARCB1 (SWI/SNF related BAF chromatin remodeling complex subunit B1): SWI/SNF-related matrix-associated actin-dependent regulator of chromatin subfamily B member 1
- SMARCC1 (SWI/SNF related BAF chromatin remodeling complex subunit C1): SWI/SNF complex subunit SMARCC1
- SMARCC2 (SWI/SNF related BAF chromatin remodeling complex subunit C2): SWI/SNF complex subunit SMARCC2

Complex: RNA polymerase II complex, (CDK8 complex), chromatin structure modifying
RNA polymerase II complex contains chromatin structure remodeling activity and histone acetyltransferase activity.Notably, the general transcription factors are absent from this complex.
Functions: DNA binding; nucleus; DNA topological change; DNA-templated transcription
